EC 5.5.1.17: (S)-beta-macrocarpene synthase (BRENDA)
Reaction: (S)-beta-bisabolene = (S)-beta-macrocarpene
Class: Isomerases > Intramolecular lyases > Intramolecular lyases (only sub-subclass identified to date)
Synonyms: terpene synthase 11, terpene synthase 6, TPS11, TPS6
MetaCyc pathways: zealexin biosynthesis

Protein in Zea mays: TPS11 (Q1EG72), TPS6 (Q5GJ60) (TPS11 (Q1EG72): variety B73; TPS11 (Q1EG72): L. variety B73; TPS6 (Q5GJ60): variety B73; TPS6 (Q5GJ60): L. variety B73) [Köllner 2008]; TPS11 (Q1EG72), TPS6 (Q5GJ60) [Huffaker 2011]
Natural substrates and products in Zea mays: (S)-beta-bisabolene -> (S)-beta-macrocarpene (the enzyme may be involved in plant defense) [Köllner 2008]; (S)-beta-bisabolene -> (S)-beta-macrocarpene (the enzyme may be involved in plant defense; product: i.e. (1'S)-4',5,5-trimethyl-1,1'-bi(cyclohexane)-1,3'-diene. Product is identified by GC-MS) [Köllner 2008]; (S)-beta-bisabolene -> (S)-beta-macrocarpene [Huffaker 2011]
Substrates and products in Zea mays: (S)-beta-bisabolene -> (S)-beta-macrocarpene (product: i.e. (1'S)-4',5,5-trimethyl-1,1'-bi(cyclohexane)-1,3'-diene. Product is identified by GC-MS) [Köllner 2008]; (S)-beta-bisabolene -> (S)-beta-macrocarpene (the synthesis of (S)-macrocarpene from (2E,6E)-farnesyl diphosphate in two steps. The first step is the cyclization to (S)-beta-. The second step is the isomerization to (S)-beta-macrocarpene ((S)-beta-macrocarpene synthase); product: i.e. (1'S)-4',5,5-trimethyl-1,1'-bi(cyclohexane)-1,3'-diene. Product is identified by GC-MS) [Köllner 2008]; (S)-beta-bisabolene -> (S)-beta-macrocarpene ((S)-beta-macrocarpene formation by TPS11 requires a protonation of the (S)-beta-bisabolene intermediate) [Köllner 2008]; geranyl diphosphate -> (S)-beta-bisabolene + (S)-beta-macrocarpene (product: in the presence of geranylgeranyl diphosphate, TPS11 also catalyzes the formation of beta-myrcene and linalool, along with minor amounts of limonene, alpha-thujene, sabinene, and alpha-terpinolene) [Köllner 2008]; no enzymatic activity is observed in the presence of geranylgeranyl diphosphate [Köllner 2008]
Metals and ions in Zea mays: Mg2+ (TPS6 requires a divalent metal ion, with Mg2+ and Mn2+ being effective, optimum activity with 5 mM Mg2+ and 5 mM Mn2+. Although the Km for Mn2+ is significantly lower than for Mg2+, the enzyme is more likely to operate with a Mg2+ cofactor in planta, because the concentration of Mg2+ in plant cells is about 2 orders of magnitudes higher than Mn2+. In the presence of Mn2+, the product spectrum of TPS6 is shifted toward an increased production of (S)-beta-bisabolene and a decreased production of (S)-beta-macrocarpene. KM-value for Mg2+ measured with 0.01 mM farnesyl diphosphate: 0.131 mM) [Köllner 2008]; Mg2+ (the enzyme is mostly stimulated by 10 mM Mg2+) [Köllner 2008]; Mn2+ (TPS6 requires a divalent metal ion, with Mg2+ and Mn2+ being effective, optimum activity with 5 mM Mg2+ and 5 mM Mn2+. Although the Km for Mn2+ is significantly lower than for Mg2+, the enzyme is more likely to operate with a Mg2+ cofactor in planta, because the concentration of Mg2+ in plant cells is about 2 orders of magnitudes higher than Mn2+. In the presence of Mn2+, the product spectrum of TPS6 is shifted toward an increased production of (S)-beta-bisabolene and a decreased production of (S)-beta-macrocarpene. KM-value for Mn2+ measured with 0.01 mM farnesyl diphosphate: 0.0234 mM) [Köllner 2008]; Mn2+ (the enzyme is stimulated by 0.25 mM Mn2+. In the presence of Mn2+, there is increased formation of (S)-beta-bisabolene) [Köllner 2008]; no stimulation of activity is observed in the presence of Ca2+, Cd2+, Co2+, Cu2+, Ni2+, and Zn2+ (0.25 and 5 mM each) [Köllner 2008]
KM in Zea mays: 0.0011 mM for geranyl diphosphate (recombinant enzyme, in the presence of 0.05 mM Mn2+, pH and temperature not specified in the publication) [Köllner 2008]
Function in Zea mays: physiological function (the enzyme may be involved in plant defense) [Köllner 2008]
Expression in Zea mays: up-regulated (after leaf damage by Spodoptera littoralis, the transcript level of TSP11 is elevated) [Köllner 2008]; up-regulated (after leaf damage by Spodoptera littoralis, the transcript level of TSP6 is elevated) [Köllner 2008]
Localisation in Zea mays: cytoplasm [Köllner 2008]
Source tissue in Zea mays: leaf [Köllner 2008]; root [Köllner 2008]; root (the enzyme is predominantly active in the roots) [Köllner 2008]; seedling [Köllner 2008]
Variants in Zea mays: D526N (inactive) [Köllner 2008]; D526N (mutation inactivates the enzyme completely) [Köllner 2008]; Y522F (the mutation strongly reduces the rate of reprotonation of (S)-beta-bisabolene) [Köllner 2008]
pH optimum in Zea mays: 7 (in presence of 5 mM Mg2+) [Köllner 2008]; 7 (forming beta-macrocarpene) [Köllner 2008]; 8.5 (forming beta-bisabolene) [Köllner 2008]
pH range in Zea mays: 6.2-8.6 (half-maximal activity at pH 6.2 and at pH 8.6, in presence of 5 mM Mg2+. Within a pH range from 5.0 to 8.0, the major product is (S)-beta-macrocarpene, but higher pH values favor the formation of (S)-beta-bisabolene) [Köllner 2008]
Temperature optimum in Zea mays: 30 °C (assay at) [Köllner 2008]
Cloning in Zea mays: expressed in Escherichia coli Top10 cells [Köllner 2008]; overexpression in Escherichia coli [Köllner 2008]
Purification in Zea mays: partial [Köllner 2008]; partial purification [Köllner 2008]
Names used in Zea mays: TPS11 [Köllner 2008]; TPS6 [Köllner 2008]; terpene synthase 11 [Huffaker 2011]; terpene synthase 6 [Huffaker 2011]; TPS11 (isoform) [Huffaker 2011]; TPS6 (isoform) [Huffaker 2011]

References:
[Köllner 2008] Köllner, T.G.; Schnee, C.; Li, S.; Svatos, A.; Schneider, B.; Gershenzon, J.; Degenhardt, J. Protonation of a neutral (S)-beta-bisabolene intermediate is involved in (S)-beta-macrocarpene formation by the maize sesquiterpene synthases TPS6 and TPS11 (2008), J. Biol. Chem., 283, 20779-20788.
[Huffaker 2011] Huffaker, A.; Kaplan, F.; Vaughan, M.M.; Dafoe, N.J.; Ni, X.; Rocca, J.R.; Alborn, H.T.; Teal, P.E.; Schmelz, E.A. Novel acidic sesquiterpenoids constitute a dominant class of pathogen-induced phytoalexins in maize (2011), Plant Physiol., 156, 2082-2097.